Left side:
- (R)-octopamine [(2R)-4-(2-ammonio-1-hydroxyethyl)phenol]: CHEBI:141486; formula C8H12NO2, charge 1; SMILES [NH3+]C[C@H](O)c1ccc(O)cc1
- S-adenosyl-L-methionine [S-adenosyl-L-methionine zwitterion]: CHEBI:59789; formula C15H23N6O5S, charge 1; SMILES C[S+](CC[C@H]([NH3+])C(=O)[O-])C[C@H]1O[C@@H](n2cnc3c(N)ncnc32)[C@H](O)[C@@H]1O
Right side:
- (R)-synephrine [D-synephrine(1+)]: CHEBI:63694; formula C9H14NO2, charge 1; SMILES C[NH2+]C[C@H](O)c1ccc(O)cc1
- S-adenosyl-L-homocysteine [S-adenosyl-L-homocysteine zwitterion]: CHEBI:57856; formula C14H20N6O5S, charge 0; SMILES Nc1ncnc2c1ncn2[C@@H]1O[C@H](CSCC[C@H]([NH3+])C(=O)[O-])[C@@H](O)[C@H]1O
- H(+) [hydron]: CHEBI:15378; formula H, charge 1; SMILES [H+]
Reaction SMILES (left to right): [NH3+]C[C@H](O)C1=CC=C(O)C=C1.C[S+](CC[C@H]([NH3+])C(=O)[O-])C[C@H]1O[C@@H](N2C=NC3=C2N=CN=C3N)[C@H](O)[C@@H]1O>>C[NH2+]C[C@H](O)C1=CC=C(O)C=C1.NC1=NC=NC2=C1N=CN2[C@@H]1O[C@H](CSCC[C@H]([NH3+])C(=O)[O-])[C@@H](O)[C@H]1O.[H+]
Status: approved, chemically balanced.

Enzymes curated in Swiss-Prot (6 proteins, 6 organisms):
- Homo sapiens (Human): PNMT, Phenylethanolamine N-methyltransferase (P11086; physiological direction left-to-right; experimental; PMID:16277617, PMID:16363801)
- Macaca mulatta (Rhesus macaque): PNMT, Phenylethanolamine N-methyltransferase (A0A5F8AH41; physiological direction left-to-right; experimental; PMID:13863458)
- Rattus norvegicus (Rat): Pnmt, Phenylethanolamine N-methyltransferase (P10937; physiological direction left-to-right; experimental; PMID:683413)
- Bos taurus (Bovine): PNMT, Phenylethanolamine N-methyltransferase (P10938; physiological direction left-to-right; by similarity)
- Mus musculus (Mouse): Pnmt, Phenylethanolamine N-methyltransferase (P40935; physiological direction left-to-right; by similarity)
- Sus scrofa (Pig): PNMT, Phenylethanolamine N-methyltransferase (Q06AU9; physiological direction left-to-right; by similarity)

Literature: PMID:16277617, PMID:13863458, PMID:16363801

These participants make up RHEA:70519: (R)-octopamine + S-adenosyl-L-methionine = (R)-synephrine + S-adenosyl-L-homocysteine + H(+)
